(3E)-2-chloro-5-oxohex-3-enedioate (cpd34206) in ModelSEED biochemistry

formula C6H3ClO5, charge -2, mass 190.54; SMILES O=C([O-])C(=O)/C=C/C(Cl)C(=O)[O-]; InChIKey QHFMOLUZUANZPU-OWOJBTEDSA-L

MetaCyc CPD-19781

Formed in:
- (2Z,4Z)-2-chloro-5-hydroxyhexa-2,4-dienedioate <=> (3E)-2-chloro-5-oxohex-3-enedioate (rxn48260)
Consumed in:
- H+ + (3E)-2-chloro-5-oxohex-3-enedioate => CO2 + (3E)-5-chloro-2-oxopent-3-enoate (rxn46512)